CellML model, repository ModelEngineering/ExplorerSB: Slow Conduction in the Border Zones of Patchy Fibrosis Stabilizes the Drivers for Atrial Fibrillation: Insights from Multi-Scale Human Atrial Modeling

Publication: PMID 19186122

This CellML version of the model has been checked in both PCEnv and COR and it runs to recreate the published results. The units have been checked and they balance. We would like to thank the original model author Oleg Aslanidi for his help in the final stages of model curation.
ABSTRACT: TBC
The original paper is available at: http://journal.frontiersin.org/article/10.3389/fphys.2016.00474/full

Component membrane
  values: V = -80 millivolt, RToF = 26.54 millivolt, K_c = 5.4 millimolar, K_i = 139 millimolar, Na_c = 140 millimolar, Na_i = 11.2 millimolar, stim_start = 100 millisecond, stim_end = 10000 millisecond, stim_period = 5000 millisecond, stim_duration = 2 millisecond, stim_amplitude = -100 picoA per picoF
  i_Stim = {stim_amplitude if time >= stim_start and time <= stim_end and time - stim_start - floor((time - stim_start) / stim_period) * stim_period <= stim_duration; otherwise 0}
  d(V)/dtime = -(i_ns + i_Kur + i_to + i_K1 + i_b_Na + i_NaK + i_Stim)
Component non_specific_current
  values: g_ns = 0.018 nanoS per picoF
  i_ns = g_ns * V
Component transient_outward_K_current
  values: g_to = 0.01652 nanoS per picoF
  E_K = RToF * ln(K_c / K_i)
  i_to = g_to * oa^3 * oi * (V - E_K)
Component transient_outward_K_current_oa_gate
  values: oa = 0.2488
  alpha_oa = 0.65 / (exp((V + 10) / (-8.5)) + exp((V - 30) / (-59)))
  beta_oa = 0.65 / (2.5 + exp((V + 82) / 17))
  oa_inf = 1 / (1 + exp((V + 20.47) / (-17.54)))
  tau_oa = 15 / (alpha_oa + beta_oa)
  d(oa)/dtime = (oa_inf - oa) / tau_oa
Component transient_outward_K_current_oi_gate
  values: oi = 0.1866
  alpha_oi = 1 / (18.53 + exp((V + 113.7) / 10.95))
  beta_oi = 1 / (35.56 + exp((V + 1.26) / (-7.44)))
  oi_inf = 1 / (1 + exp((V + 43.1) / 5.3))
  tau_oi = 15 / (alpha_oi + beta_oi)
  d(oi)/dtime = (oi_inf - oi) / tau_oi
Component ultra_rapid_K_current
  values: g_Kur = 0.6 nanoS per picoF
  i_Kur = (g_Kur * 0.005 + 0.05 / (1 + exp((-(V - 15)) / 13))) * ua^3 * ui * (V - E_K)
Component ultra_rapid_K_current_ua_gate
  values: ua = 0.9933
  alpha_ua = 0.65 / (exp((V + 10) / (-8.5)) + exp((V - 30) / (-59)))
  beta_ua = 0.65 / (2.5 + exp((V + 82) / 17))
  ua_inf = 1 / (1 + exp((V + 33.3) / (-9.6)))
  tau_ua = 1 / (alpha_ua + beta_ua)
  d(ua)/dtime = (ua_inf - ua) / tau_ua
Component ultra_rapid_K_current_ui_gate
  values: ui = 0.0999
  alpha_ui = 1 / (21 + exp((V - 185) / 28))
  beta_ui = 1 / exp((V - 158) / (-16))
  ui_inf = 1 / (1 + exp((V - 99.45) / 27.48))
  tau_ui = 5 / (alpha_ui + beta_ui)
  d(ui)/dtime = (ui_inf - ui) / tau_ui
Component inward_rectifier
  values: g_K1 = 0.03 nanoS per picoF
  i_K1 = g_K1 * (V + 86.75) / (1 + exp((V + 20) / 20))
Component background_currents
  values: g_b_Na = 0.00607 nanoS per picoF
  E_Na = RToF * ln(Na_c / Na_i)
  i_b_Na = g_b_Na * (V - E_Na)
Component sodium_potassium_pump
  values: k_NaK_K = 1 millimolar, k_NaK_Na = 11 millimolar, i_NaK_max = 2.002 picoA per picoF, V_rev = -150 millivolt, B = -200 millivolt
  i_NaK = i_NaK_max * K_c / (K_c + k_NaK_K) * Na_i^1.5 / (Na_i^1.5 + k_NaK_Na^1.5) * (V - V_rev) / (V - B)